RPL41 (ribosomal protein L41)
Signalling relations curated in SPIKE. Organism: Homo sapiens.

- Member of: Ribosomal proteins (family); 60S ribosomal complex (complex)